Target: mGlu2 receptor
Class: G protein-coupled receptor
Family: Metabotropic glutamate receptors
Genes: human GRM2; mouse Grm2; rat Grm2

Ligands:
1. Endogenous: L-glutamic acid (agonist; pEC50 4.7-5.4; human; PMID 10443583)
2. Endogenous: L-glutamic acid (agonist, full agonist; pKi 5.4-5.9; rat; PMID 8022410, 10652549)
3. Endogenous: L-glutamic acid (agonist, full agonist; pKi 4.9; human; PMID 10530814)
4. (1S,3R)-ACPD (agonist, full agonist; pKi 4.2; human; PMID 10530814)
5. (1S,3R)-ACPD (agonist, full agonist; pKi 5.0-5.4; rat; PMID 9504391, 10884552)
6. (2R,3R)-APDC (agonist, full agonist; pKi 5.0; human; PMID 10530814)
7. (S)-4C3HPG (agonist, full agonist; pKi 4.8; rat; PMID 9504391)
8. DCG-IV (agonist, full agonist; pKi 6.5; human; PMID 10530814)
9. DCG-IV (agonist, full agonist; pKi 7.0; rat; PMID 9504391, 10884552)
10. L-CCG-I (agonist, full agonist; pKi 6.8-7.0; rat; PMID 9504391, 10884552)
11. L-CCG-I (agonist, full agonist; pKi 6.3; human; PMID 10530814)
12. LY379268 (agonist, full agonist; pKi 7.9; human; PMID 10090786)
13. LY395756 (agonist; pKi 6.8; human; PMID 26341392)
14. MGS0028 (agonist, full agonist; pKi 9.2; rat; PMID 11123999)
15. [3H]eglumegad (agonist, full agonist; pKd 7.7; rat; PMID 10884552)
16. eglumegad (agonist, full agonist; pKi 6.9; human; PMID 10530814, 10090786)
17. eglumegad (agonist, full agonist; pKi 7.8-7.9; rat; PMID 9504391, 10884552)
18. 2,2,2-TEMPS (allosteric modulator, positive; pEC50 7.8; human; PMID 15149652)
19. 3-MPPTS (allosteric modulator, positive; pIC50 6.6; human; PMID 12852748, 14500736, 15717213)
20. 4-APPES (allosteric modulator, positive; pEC50 5.7; human; PMID 15717213)
21. 4-MPPTS (allosteric modulator, positive; pIC50 5.8; human; PMID 12852748, 14500736, 15717213, 15149652)
22. AZD8529 (allosteric modulator, positive, selective; pEC50 6.7; human)
23. CBiPES (allosteric modulator, positive; pEC50 7.0; human; PMID 15717213)
24. GSK1331258 (allosteric modulator, positive; pEC50 7.1; human; PMID 20005096)
25. GSK1331268 (allosteric modulator, positive; pEC50 6.9; human; PMID 20005096)
26. JNJ-40068782 (allosteric modulator, positive; pEC50 6.8-7.8; human; PMID 23766542)
27. JNJ-40068782 (allosteric modulator, positive; pEC50 7.3; rat; PMID 23766542)
28. JNJ-40411813 (allosteric modulator, positive, selective; pEC50 6.8; human; PMID 25692015)
29. JNJ-42153605 (allosteric modulator, positive; pEC50 7.8; human; PMID 23072213)
30. JNJ-42153605 (allosteric modulator, positive; pKi 7.8; human; PMID 23072213)
31. JNJ-46281222 (allosteric modulator, positive, selective; pKi 8.3; human; PMID 26589404)
32. JNJ-46281222 (allosteric modulator, positive, selective; pKd 8.8; human; PMID 26589404)
33. MNI-135 (allosteric modulator, negative; pIC50 7.5-7.7; rat; PMID 17416742)
34. MNI-135 (allosteric modulator, negative; pIC50 6.9-8.0; human; PMID 17416742)
35. MNI-136 (allosteric modulator, negative; pIC50 7.3-8.1; human; PMID 17416742)
36. MNI-136 (allosteric modulator, negative; pIC50 7.7-7.7; rat; PMID 17416742)
37. MNI-137 (allosteric modulator, negative; pIC50 7.7-8.1; rat; PMID 17416742)
38. MNI-137 (allosteric modulator, negative; pIC50 7.1-7.9; human; PMID 17416742)
39. PTBE (allosteric modulator, positive; pIC50 6.5; human; PMID 15317469)
40. RO4988546 (allosteric modulator, negative; pKi 8.6; rat; PMID 21470207)
41. RO4988546 (allosteric modulator, negative; pIC50 8.3; rat; PMID 21470207)
42. RO5488608 (allosteric modulator, negative; pKi 7.9-8.7; rat; PMID 21470207)
43. Ro4491533 (allosteric modulator, negative; pKi 6.4-8.2; human; PMID 22091727)
44. Ro4491533 (allosteric modulator, negative; pIC50 6.5-8.7; rat; PMID 20971004, 22091727)
45. Ro4491533 (allosteric modulator, negative; pKi 8.3; rat; PMID 22091727)
46. Ro4491533 (allosteric modulator, negative; pIC50 7.8; human; PMID 20971004)
47. Ro64-5229 (allosteric modulator, negative, selective; pIC50 7.0; rat; PMID 10465539)
48. THIIC (allosteric modulator, positive; pEC50 7.9; rat; PMID 20947638)
49. THIIC (allosteric modulator, positive; pEC50 7.7; human; PMID 20947638)
50. [3H]2,2,2-TEMPS (allosteric modulator, positive; pKd 8.4; rat; PMID 21470207)
51. [3H]JNJ-40068782 (allosteric modulator, positive; pKd 7.9; human; PMID 23766542)
52. [3H]JNJ-40068782 (allosteric modulator, positive; pKd 8.0; rat; PMID 23766542)
53. biphenylindanone A (allosteric modulator, positive, selective; pEC50 7.0; human; PMID 16046122)
54. compound 14 [PMID: 21155570] (allosteric modulator, positive; pEC50 6.8; rat; PMID 21155570)
55. compound 14a [PMID: 18812259] (allosteric modulator, positive; pEC50 7.6; rat; PMID 18812259)
56. compound 14c [PMID: 18812259] (allosteric modulator, positive; pEC50 7.5; rat; PMID 18812259)
57. compound 19 [PMID: 18812259] (allosteric modulator, positive; pEC50 7.2; rat; PMID 18812259)
58. compound 2 [PMID: 21105727] (allosteric modulator, negative; pKi 6.0; human; PMID 21105727)
59. compound 2 [PMID: 21105727] (allosteric modulator, negative; pIC50 6.1; human; PMID 21105727)
60. compound 3 [PMID: 21105727] (allosteric modulator, negative; pIC50 5.8; human; PMID 21105727)
61. compound 3 [PMID: 21105727] (allosteric modulator, negative; pKi 6.2; human; PMID 21105727)
62. compound 34 [PMID: 20409708] (allosteric modulator, positive; pEC50 7.1; human; PMID 20409708)
63. compound 4 [PMID: 21105727] (allosteric modulator, negative; pKi 6.1; human; PMID 21105727)
64. compound 4 [PMID: 21105727] (allosteric modulator, negative; pIC50 6.0; human; PMID 21105727)
65. compound 48 [PMID: 22364337] (allosteric modulator, positive; pEC50 6.4; human; PMID 22364337)
66. cyPPTS (allosteric modulator, positive; pEC50 7.6; human; PMID 15717213)
67. α-methylserine-O-phosphate (antagonist; pKi 5.3; rat; PMID 9504391)
68. (+)-MCPG (antagonist; pKi 4.6; rat; PMID 9504391)
69. (+)-MCPG (antagonist; pKi 3.8; human; PMID 10530814)
70. LY341495 (antagonist; pKi 7.7-9.0; rat; PMID 9504391, 10884552)
71. LY341495 (antagonist; pKi 8.6; human; PMID 10530814)
72. MGS0039 (antagonist; pKi 8.6-8.7; rat; PMID 14975669, 15317467)
73. PCCG-4 (antagonist, selective; pIC50 5.1; rat; PMID 8667369)
74. [3H]LY341495 (antagonist; pKd 8.8; human; PMID 10530814)
75. eGlu (antagonist; pKi 4.4-4.6; rat; PMID 9504391, 10884552)